Pathway: pentose phosphate pathway
Organism: Natronomonas pharaonis (strain ATCC 35678 / DSM 2160 / CIP 103997 / JCM 8858 / NBRC 14720 / NCIMB 2260 / Gabara) (Halobacterium pharaonis)

Class: Carbohydrate degradation

Sub-pathway: D-ribose 5-phosphate from D-ribulose 5-phosphate (non-oxidative stage)
Step 1 of 1: Ribose-5-phosphate isomerase A, gene rpiA (NP_0786A), UniProt Q3ITP9, EC 5.3.1.6
  aldehydo-D-ribose 5-phosphate = D-ribulose 5-phosphate [RHEA:14657]
  Evidence for the pathway: by sequence model
